FAF1 (SGD:S000001281)
Organism: Saccharomyces cerevisiae S288C
Type: Gene Ontology causal activity model

Annotated activities:
- FAF1 acts in maturation of SSU-rRNA from tricistronic rRNA transcript (SSU-rRNA, 5.8S rRNA, LSU-rRNA) [mutant phenotype: PMID 15178413]
- FAF1 has no recorded molecular function [no data found: GO_REF:0000015]
Other statements:
- FAF1 (located in cytoplasm) [high throughput direct assay: PMID 14562095]
- FAF1 (located in nucleolus) [direct assay: PMID 15078877]
- FAF1 (located in nucleus) [high throughput direct assay: PMID 14562095]
- maturation of SSU-rRNA from tricistronic rRNA transcript (SSU-rRNA, 5.8S rRNA, LSU-rRNA)